Uox (MGI:MGI:98907)
Organism: Mus musculus
Type: Gene Ontology causal activity model

Annotated activities:
- Uox acts causally upstream of or within purine nucleobase metabolic process [author statement supported by traceable reference: PMID 11461119]
- Uox has urate oxidase activity [author statement supported by traceable reference: PMID 11461119]
Other statements:
- Uox (located in mitochondrion (part of brain)) [high throughput direct assay: PMID 14651853]
- Uox (located in mitochondrion (part of heart)) [high throughput direct assay: PMID 14651853]
- Uox (located in mitochondrion (part of liver)) [high throughput direct assay: PMID 14651853]
- Uox (located in mitochondrion (part of metanephros)) [high throughput direct assay: PMID 14651853]
- Uox (located in peroxisome) [author statement supported by traceable reference: PMID 11461119]